Protein: Srpk2 (serine/arginine-rich protein specific kinase 2)
Species: Mus musculus
Database: PhosphoSitePlus regulatory sites
Protein type: EC 2.7.11.1; KINASE; Kinase, protein; Protein kinase, CMGC; Protein kinase, Ser/Thr (non-receptor)
UniProt: O54781

Modified sites with a known effect (1):
- T485 phosphorylation: PSHDRSRtVSASSTG | function: intracellular localization; phosphorylation; enzymatic activity, induced | process: transcription, altered | note: increases its nuclear translocation as well as kinase activity, phosphorylates Tau protein S214, regulates mRNA splicing | PMID 30373880
